GeneGo graphic representation illustrates Transcription Androgen Receptor (AR) nuclear signaling
Integrative analysis reveals disease-associated genes and biomarkers for prostate cancer progression. Yin Li, et al. BMC Med Genomics. 2014;7(Suppl 1):S3-S3. PMC4110715, Figure 5

GeneGo graphic representation illustrates Transcription Androgen Receptor (AR) nuclear signaling. Pathway regarded as the enriched significant pathway associated in prostate cancer progression. Transcription factor AR was identified as a hub protein to play a critical role in prostate tumorigenesis and prostate cancer progression.

Candidate Homo sapiens genes, from OCR of the figure and alias matching: IGF1, EGF, EGFR, GRB2, SMAD3, STAT3, HRAS, NCOA2, GRIP1, NCOA1, MAPK1, MMP2, SCAP
